nitrilase
Rhea reaction RHEA:45784

Enzyme classification: EC 3.5.5.1, nitrilase
Equation: phenylpropanonitrile + 2 H2O = 3-phenylpropanoate + NH4(+)
Left side:
- phenylpropanonitrile [3-phenylpropionitrile]: CHEBI:85426; formula C9H9N, charge 0; SMILES N#CCCc1ccccc1
- 2 x H2O [water]: CHEBI:15377; formula H2O, charge 0; SMILES O
Right side:
- 3-phenylpropanoate [3-phenylpropionate]: CHEBI:51057; formula C9H9O2, charge -1; SMILES O=C([O-])CCc1ccccc1
- NH4(+) [ammonium]: CHEBI:28938; formula H4N, charge 1; SMILES [NH4+]
Reaction SMILES (left to right): N#CCCC1=CC=CC=C1.[H]O[H].[H]O[H]>>O=C([O-])CCC1=CC=CC=C1.[H][N+]([H])([H])[H]
Status: approved, chemically balanced.
Gene Ontology function: GO:0000257 nitrilase activity
Cross-references: MetaCyc RXN-18229
Specific form of: a nitrile + 2 H2O = a carboxylate + NH4(+) (RHEA:21724)

Enzymes curated in Swiss-Prot (2 proteins, 2 organisms):
- Paraburkholderia phymatum (strain DSM 17167 / CIP 108236 / LMG 21445 / STM815) (Burkholderia phymatum): Bphy_4561, Nitrilase (B2JQY2; experimental; PMID:34277586)
- Pseudomonas syringae pv. syringae (strain B728a): Psyr_0007, Nitrilase (Q500U1; experimental; PMID:19849791)

Literature: PMID:19849791
